Ffar2, free fatty acid receptor 2 (Rattus norvegicus)

Lipid-related gene in the LIPID MAPS Proteome Database (LMP013094). Gene ID 292794. UniProt Q76EI6.

Synonyms: Gpr43;
Alternate names: free fatty acid receptor 2; G protein-coupled receptor 43; G-protein coupled receptor 43;
Map Location: 1q21
Function: G protein-coupled receptor that is activated by a major product of dietary fiber digestion, the short chain fatty acids (SCFAs), and that plays a role in the regulation of whole-body energy homeostasis and in intestinal immunity. In omnivorous mammals, the short chain fatty acids acetate, propionate and butyrate are produced primarily by the gut microbiome that metabolizes dietary fibers. SCFAs serve as a source of energy but also act as signaling molecules. That G protein-coupled receptor is probably coupled to the pertussis toxin-sensitive, G(i/o)-alpha family of G proteins but also to the Gq family (PubMed:23589301). Its activation results in the formation of inositol 1,4,5- trisphosphate, the mobilization of intracellular calcium, the phosphorylation of the MAPK3/ERK1 and MAPK1/ERK2 kinases and the inhibition of intracellular cAMP accumulation. May play a role in glucose homeostasis by regulating the secretion of GLP-1, in response to short-chain fatty acids accumulating in the intestine. May also regulate the production of LEP/Leptin, a hormone acting on the central nervous system to inhibit food intake. Finally, may also regulate whole-body energy homeostasis through adipogenesis regulating both differentiation and lipid storage of adipocytes. In parallel to its role in energy homeostasis, may also mediate the activation of the inflammatory and immune responses by SCFA in the intestine, regulating the rapid production of chemokines and cytokines. May also play a role in the resolution of the inflammatory response and control chemotaxis in neutrophils. In addition to SCFAs, may also be activated by the extracellular lectin FCN1 in a process leading to activation of monocytes and inducing the secretion of interleukin-8/IL-8 in response to the presence of microbes
Similarity: Belongs to the G-protein coupled receptor 1 family
Subcellular Location: Cell membrane ; Multi-pass membrane protein .
Subunit: Interacts with FCN1 (via Fibrinogen C-terminal domain)
Tissue Specificity: Detected in whole wall and separated mucosa in the distal ileum and colon. Expressed by enteroendocrine cells expressing peptide YY (PYY) (at protein level)
KEGG pathways: cAMP signaling pathway
Reactome pathways: Class A/1 (Rhodopsin-like receptors); Free fatty acid receptors; G alpha (q) signalling events; Gastrin-CREB signalling pathway via PKC and MAPK; GPCR downstream signaling; GPCR ligand binding; Signaling by GPCR; Signal Transduction
GO function: G-protein coupled receptor activity (IDA); lipid binding (IEA)
GO process: cell surface pattern recognition receptor signaling pathway (ISS); cellular response to fatty acid (IDA); fat cell differentiation (ISS); glucose homeostasis (ISS); G-protein coupled receptor signaling pathway (IDA); leukocyte chemotaxis involved in inflammatory response (ISS); lipid storage (ISS); mucosal immune response (ISS); positive regulation of acute inflammatory response to non-antigenic stimulus (ISS); positive regulation of chemokine production (ISS); positive regulation of cytokine production involved in immune response (ISS); positive regulation of interleukin-8 secretion (ISS); regulation of acute inflammatory response (ISS); regulation of peptide hormone secretion (ISS)
GO component: cell projection (IDA); integral component of membrane (IEA); plasma membrane (ISS)
Domains: G protein-coupled receptor 40-related receptor; G protein-coupled receptor, rhodopsin-like; GPCR, rhodopsin-like, 7TM